Gluconeogenesis in Prochlorococcus marinus (strain MIT 9313)

Class: Carbohydrate biosynthesis

Member: Glucose-6-phosphate isomerase, gene pgi (PMT_0714), UniProt Q7V7M6, EC 5.3.1.9
  alpha-D-glucose 6-phosphate = beta-D-fructose 6-phosphate [RHEA:11816]
  Location: Cytoplasm
  Evidence for the pathway: by sequence model
Member: Triosephosphate isomerase, gene tpiA (PMT_0817), UniProt Q7V7D2, EC 5.3.1.1
  D-glyceraldehyde 3-phosphate = dihydroxyacetone phosphate [RHEA:18585]
  Location: Cytoplasm
  Evidence for the pathway: by sequence model
